MNXR131706: 4,4'-diapophytoene desaturase (4,4'-diapolycopene-forming)

Reaction: FADH2 (MNXM1105762) + 4,4'-diapo-zeta-carotene (MNXM1363813) = FAD (MNXM1364149) + 4,4'-Diaphytofluene (MNXM164280)
Not balanced or not checked.
Compounds:
- FADH2 (MNXM1105762; chebi:58307), C27H33N9O15P2, charge -2, SMILES CC1=CC2=C(C=C1C)N(C[C@H](O)[C@H](O)[C@H](O)COP(=O)([O-])OP(=O)([O-])OC[C@H]1O[C@@H](N3C=NC4=C3N=CN=C4N)[C@H](O)[C@@H]1O)C1=C(N2)C(=O)NC(=O)N1
- 4,4'-diapo-zeta-carotene (MNXM1363813; chebi:62741), C30H44, charge 0, SMILES CC(C)=CCCC(C)=CC=CC(C)=CC=CC=C(C)C=CC=C(C)CCC=C(C)C
- FAD (MNXM1364149; chebi:57692), C27H33N9O15P2, charge 0, SMILES CC1=CC2=C(C=C1C)N(C[C@H](O)[C@H](O)[C@H](O)COP(=O)(O)OP(=O)(O)OC[C@H]1O[C@@H](N3C=NC4=C3N=CN=C4N)[C@H](O)[C@@H]1O)C1=NC(=O)NC(=O)C1=N2
- 4,4'-Diaphytofluene (MNXM164280; sabiorkM:28310)
EC numbers: 1.3.8.2 (4,4'-diapophytoene desaturase (4,4'-diapolycopene-forming))

The same reaction in each source database:
- SABIO-RK 13046: FAD + 4,4'-Diaphytofluene = FADH2 + 4,4'-Diapo-zeta-carotene
